Organism: Paraburkholderia phytofirmans (strain DSM 17436 / LMG 22146 / PsJN) (Burkholderia phytofirmans)

Sub-pathway: AMP from IMP
Step 1 of 2: Adenylosuccinate synthetase, gene purA (Bphyt_2530), UniProt B2SXR9, EC 6.3.4.4
  IMP + L-aspartate + GTP = N(6)-(1,2-dicarboxyethyl)-AMP + GDP + phosphate + 2 H(+) [RHEA:15753]
  Cofactors: Mg(2+)
  Location: Cytoplasm
  Function: Plays an important role in the de novo pathway of purine nucleotide biosynthesis. Catalyzes the first committed step in the biosynthesis of AMP from IMP.
  Evidence for the pathway: by sequence model

Pathway: AMP biosynthesis via de novo pathway (purine metabolism) in Paraburkholderia phytofirmans (strain DSM 17436 / LMG 22146 / PsJN) (Burkholderia phytofirmans).
